Organism: Cellvibrio japonicus (strain Ueda107) (Pseudomonas fluorescens subsp. cellulosa)

Member: Bifunctional protein GlmU, gene glmU (CJA_3806), UniProt B3PIS4, EC 2.7.7.23, 2.3.1.157
  alpha-D-glucosamine 1-phosphate + acetyl-CoA = N-acetyl-alpha-D-glucosamine 1-phosphate + CoA + H(+) [RHEA:13725]
  N-acetyl-alpha-D-glucosamine 1-phosphate + UTP + H(+) = UDP-N-acetyl-alpha-D-glucosamine + diphosphate [RHEA:13509]
  Cofactors: Mg(2+)
  Location: Cytoplasm
  Function: Catalyzes the last two sequential reactions in the de novo biosynthetic pathway for UDP-N-acetylglucosamine (UDP-GlcNAc). The C-terminal domain catalyzes the transfer of acetyl group from acetyl coenzyme A to glucosamine-1-phosphate (GlcN-1-P) to produce N-acetylglucosamine-1-phosphate (GlcNAc-1-P), which is converted into UDP-GlcNAc by the transfer of uridine 5-monophosphate (from uridine 5-triphosphate), a reaction catalyzed by the N-terminal domain.
  Evidence for the pathway: by sequence model
Member: Lipid-A-disaccharide synthase, gene lpxB (CJA_1125), UniProt B3PBR1, EC 2.4.1.182
  a lipid X + a UDP-2-N,3-O-bis[(3R)-3-hydroxyacyl]-alpha-D-glucosamine = a lipid A disaccharide + UDP + H(+) [RHEA:67828]
  Evidence for the pathway: by sequence model
Member: UDP-3-O-acylglucosamine N-acyltransferase, gene lpxD (CJA_1122), UniProt B3PBQ8, EC 2.3.1.191
  a UDP-3-O-[(3R)-3-hydroxyacyl]-alpha-D-glucosamine + a (3R)-hydroxyacyl-[ACP] = a UDP-2-N,3-O-bis[(3R)-3-hydroxyacyl]-alpha-D-glucosamine + holo-[ACP] + H(+) [RHEA:53836]
  Function: Catalyzes the N-acylation of UDP-3-O-acylglucosamine using 3-hydroxyacyl-ACP as the acyl donor. Is involved in the biosynthesis of lipid A, a phosphorylated glycolipid that anchors the lipopolysaccharide to the outer membrane of the cell.
  Evidence for the pathway: by sequence model

Pathway: LPS lipid A biosynthesis (bacterial outer membrane biogenesis) in Cellvibrio japonicus (strain Ueda107) (Pseudomonas fluorescens subsp. cellulosa).
